SPARC (Homo sapiens): relations recorded in Comparative Toxicogenomics Database
Pathway Commons computed the links between genes from records about chemicals. Many just mean that two genes share a chemical or a treatment in the cited papers.

SPARC has its expression controlled by FGF2 [PMID 37664457]; NOG [PMID 27188386]; TGFB1 [PMID 30165855].
SPARC has its state changed by CES1 [PMID 18499340, 19177197].
SPARC is affected by 17beta-estradiol [PMID 30165855]; 2,3,7,8-tetrachlorodibenzodioxine [PMID 11489354, 11752688, 20106945, 21570461, 21632981, 28077779 and 3 more]; 4,4'-sulfonyldiphenol [PMID 31601247]; 5-aza-2'-deoxycytidine [PMID 17397030, 18458674, 19177197]; Arsenic [PMID 25304211]; CGP 52608 [PMID 28238834]; DDT [PMID 25014179]; Glucose [PMID 19924377]; L-ascorbic acid [PMID 17692823]; L-ascorbic acid 2-phosphate [PMID 17306970]; N(alpha)-methyl-L-tryptophan [PMID 31054353]; N-methyl-N'-nitro-N-nitrosoguanidine [PMID 12634122]; Resveratrol [PMID 16084059, 19228061]; acetylsalicylic acid [PMID 17303692]; all-trans-retinoic acid [PMID 33167477]; arachidonic acid [PMID 16704987]; arsenite(3-) [PMID 23974009, 26783756]; avobenzone [PMID 31016361]; benzene [PMID 19162166]; benzo[a]pyrene [PMID 27901495]; berberine [PMID 26478571]; bexarotene [PMID 17178900]; bis(2-chloroethyl) sulfide [PMID 33491125]; bisphenol A [PMID 21786754, 25181051, 29275510, 30816183, 30903817, 30951980 and 7 more]; cadmium atom [PMID 20570719, 26783756, 29741670, 31082426].
SPARC is affected by cadmium dichloride [PMID 20837119, 23644582]; calciol [PMID 17692823]; carbamazepine [PMID 25979313]; casticin [PMID 27862857]; cisplatin [PMID 20705681, 27392435]; crocidolite asbestos [PMID 28056339, 29279043]; cyclophosphamide [PMID 17403535]; cyclosporin A [PMID 20106945, 25562108]; cytarabine [PMID 21198554]; dorsomorphin [PMID 27188386]; doxorubicin [PMID 15033991, 15870702, 29803840]; estrogen [PMID 25014179]; ethanol [PMID 15963989, 30319688]; folic acid [PMID 28752528]; formaldehyde [PMID 23649840]; fulvestrant [PMID 26362186]; glycerol 2-phosphate [PMID 17692823]; hydrogen peroxide [PMID 34581912]; isoflavones [PMID 16365062]; magnesium atom [PMID 10397942]; methyl methanesulfonate [PMID 23649840, 26011545]; methylarsonous acid [PMID 18448484, 22108045, 23487506]; methylmercury chloride [PMID 23179753]; notoginsenoside R1 [PMID 26362186]; paclitaxel [PMID 19682730, 20705681].
SPARC is affected by palbociclib [PMID 28620137]; paracetamol [PMID 29067470, 33387578]; perfluorononanoic acid [PMID 21984479, 32588087]; perfluorooctane-1-sulfonic acid [PMID 30738844]; phenobarbital [PMID 19159669]; phenylmercury acetate [PMID 26272509, 27188386]; piroxicam [PMID 21858171]; silver molecular entity [PMID 29703973]; sodium arsenite [PMID 18448484, 18812580, 20371982, 20837119, 29361514, 36209798]; sunitinib [PMID 31533062]; tert-butyl hydroperoxide [PMID 15336504, 15963989]; triacsin C [PMID 16704987]; triclosan [PMID 30510588]; valproic acid [PMID 15901671, 17963808, 23179753, 25979313, 27188386, 29154799].
SPARC is in a complex with DNMT3A; RORA.